OptFlux repository model iCyj826: Amino sugar and nucleotide sugar metabolism
Organism: an organism that the file does not name
15 reactions and 11 genes.
The model file names no subsystems; reactions are grouped by the subsystem or pathway that their identifiers have in BiGG, VMH, KEGG or MetaCyc, so a group may be only a fragment of its pathway.

1. D-Glucosamine 1-phosphate 1,6-phosphomutase, EC 5.4.2.10
   D-Glucosamine1-phosphate <=> D-Glucosamine phosphate  (cytosol)
   Genes: Cyan7822_3061

2. D-Glucosamine-6-phosphate ketol-isomerase(deaminating), EC 3.5.99.6
   H2O + D-Glucosamine phosphate => NH3 + D-fructose-6-phosphate  (cytosol)
   Genes: Cyan7822_2039

3. Acetyl-CoA:D-glucosamine-1-phosphate N-acetyltransferase, EC 2.3.1.157
   D-Glucosamine1-phosphate + Acetyl-CoA => H+ + N-Acetyl-D-glucosamine1-phosphate + CoA  (cytosol)
   Genes: Cyan7822_3984

4. UTP:N-acetyl-alpha-D-glucosamine-1-phosphate uridylyltransferase, EC 2.7.7.23
   H+ + UTP + N-Acetyl-D-glucosamine1-phosphate => PPi + UDP-N-acetylglucosamine  (cytosol)
   Genes: Cyan7822_3984

5. UDP-N-acetyl-D-glucosamine 2-epimerase, EC 5.1.3.14
   H2O + UDP-N-acetylglucosamine <=> H+ + UDP + N-Acetyl-D-mannosamine  (cytosol)
   Genes: Cyan7822_0009

6. ATP:N-acyl-D-mannosamine 6-phosphotransferase, EC 2.7.1.60
   ATP + N-Acetyl-D-mannosamine => ADP + N-Acetylmannosamine 6-phosphate  (cytosol)
   Genes: Cyan7822_5605

7. N-Acetyl-D-glucosamine 6-phosphate 2-epimerase, EC 5.1.3.9
   N-Acetylmannosamine 6-phosphate => N-Acetyl-D-glucosamine 6-phosphate  (cytosol)
   Genes: Cyan7822_5483

8. N-Acetyl-D-glucosamine-6-phosphate amidohydrolase, EC 3.5.1.25
   H2O + N-Acetyl-D-glucosamine 6-phosphate => D-Glucosamine phosphate + Acetate  (cytosol)
   Genes: Cyan7822_3130

9. UDP-N-acetyl-D-glucosamine 2-epimerase, EC 5.1.3.14
   UDP-N-acetylglucosamine <=> UDP-N-acetyl-D-mannosamine  (cytosol)
   Genes: Cyan7822_0009

10. N-acetyl-D-mannosamine N-acetylmannosaminohydrolase, EC 5.1.3.14
   H2O + UDP-N-acetyl-D-mannosamine => UDP + N-Acetyl-D-mannosamine  (cytosol)
   Genes: Cyan7822_0009

11. Phosphoenolpyruvate:UDP-N-acetyl-D-glucosamine, EC 2.5.1.7
   UDP-N-acetylglucosamine + Phosphoenolpyruvate => Phosphate + UDP-N-acetylglucosamine enolpyruvate  (cytosol)
   Genes: Cyan7822_1094

12. UDP-N-acetylmuramate:NADP+ oxidoreductase, EC 1.1.1.158
   NADH + H+ + UDP-N-acetylglucosamine enolpyruvate => NAD + UDP-MurNAc  (cytosol)
   Genes: Cyan7822_4636

13. UDP-N-acetylmuramate:NADP+ oxidoreductase, EC 1.1.1.158
   H+ + NADPH + UDP-N-acetylglucosamine enolpyruvate => NADP + UDP-MurNAc  (cytosol)
   Genes: Cyan7822_4636

14. UDP-6-sulfo-6-deoxyglucose sulfohydrolase, EC 3.13.1.1
   H+ + UDP-glucose + Sulfite <=> H2O + UDP-6-sulfoquinovose  (cytosol)
   Genes: Cyan7822_3819

15. Hexosaminidase, EC 3.2.1.52
   H2O + Chitobiose => 2 N-Acetyl-D-glucosamine  (cytosol)
   Genes: Cyan7822_0729